HOXB7 (homeobox B7)
Homo sapiens, PhosphoSitePlus regulatory sites

Protein type: DNA-binding; Motility/polarity/chemotaxis; Transcription factor
UniProt: P09629

Modified sites with a known effect (4):
- S132 phosphorylation: RIYPWMRsSGTDRKR | process: cell differentiation, altered | PMID 11290787
- S133 phosphorylation: IYPWMRSsGTDRKRG | process: cell differentiation, altered | PMID 11290787
- T203 phosphorylation: NKTAGPGtTGQDRAE | process: cell differentiation, altered | PMID 11290787
- T204 phosphorylation: KTAGPGTtGQDRAEA | process: cell differentiation, altered | PMID 11290787
